SERPINB9: innate immunity interactions
Curated in InnateDB. Organism: Homo sapiens.

Cleavage reaction involving GZMM and SERPINB9 (protein cleavage; GZMM as enzyme, SERPINB9 as enzyme target). protease assay, PMID 15494398
GZMB interacts with SERPINB9 (physical association). comigration in gel electrophoresis, natural killer cell, acute lymphoblastic leukemia cell line, PMID 17116752; comigration in sds page, PMID 9182575; comigration in sds page, PMID 9774654; comigration in sds page, PMID 11278311; comigration in sds page, endothelial cell, umbilical vein endothelial cell line, PMID 11485349; coimmunoprecipitation, CD8-positive, alpha-beta T cell, PMID 16547231; comigration in sds page, PMID 16405655; comigration in sds page, PMID 15494398